ZSCAN18: pathway-derived functional interactions
Reactome functional interaction network. Organism: Homo sapiens.

ZSCAN18 is acted on by [expression control] ZNF274.